Organism: Chlorobium phaeobacteroides (strain DSM 266 / SMG 266 / 2430)

Sub-pathway: dimethylallyl diphosphate from (2E)-4-hydroxy-3-methylbutenyl diphosphate
Step 1 of 1: 4-hydroxy-3-methylbut-2-enyl diphosphate reductase, gene ispH (Cpha266_0414), UniProt A1BDJ5, EC 1.17.7.4
  isopentenyl diphosphate + 2 oxidized [2Fe-2S]-[ferredoxin] + H2O = (2E)-4-hydroxy-3-methylbut-2-enyl diphosphate + 2 reduced [2Fe-2S]-[ferredoxin] + 2 H(+) [RHEA:24488]
  dimethylallyl diphosphate + 2 oxidized [2Fe-2S]-[ferredoxin] + H2O = (2E)-4-hydroxy-3-methylbut-2-enyl diphosphate + 2 reduced [2Fe-2S]-[ferredoxin] + 2 H(+) [RHEA:24825]
  Cofactors: [4Fe-4S] cluster
  Function: Catalyzes the conversion of 1-hydroxy-2-methyl-2-(E)-butenyl 4-diphosphate (HMBPP) into a mixture of isopentenyl diphosphate (IPP) and dimethylallyl diphosphate (DMAPP). Acts in the terminal step of the DOXP/MEP pathway for isoprenoid precursor biosynthesis.
  Evidence for the pathway: by sequence model

Pathway: dimethylallyl diphosphate biosynthesis (isoprenoid biosynthesis) in Chlorobium phaeobacteroides (strain DSM 266 / SMG 266 / 2430).
